# D-Galactosyl-(1->3)-beta-D-galactosyl-(1->4)-beta-D-glucosyl-R
KEGG compound C04775
Also called: D-Galactosyl-1,3-beta-D-galactosyl-1,4-beta-D-glucosyl-R; beta-D-Galactosyl-(1->3)-beta-D-galactosyl-(1->4)-beta-D-glucosyl-R

Properties
* Formula: C18H31O16R

Reactions
* UDP-alpha-D-galactose + D-Galactosyl-(1->4)-beta-D-glucosyl-R <=> UDP + D-Galactosyl-(1->3)-beta-D-galactosyl-(1->4)-beta-D-glucosyl-R (R04431, EC 2.4.1.179)

Comment
* Generic compound in reaction hierarchy

Cross-references
* PubChem: 7339
* ChEBI: 17227
